Regulation of lipid metabolic process enabled by srebf1 Drer
Organism: Danio rerio
Type: Gene Ontology causal activity model
Gene products: srebf1

Activities:
1. activity of srebf1 [PMID 34327622]
   is causally upstream of or within regulation of lipid metabolic process [PMID 34327622]